Nicardipine
organism not stated, Comparative Toxicogenomics Database, MeSH D009529

Nicardipine results in decreased activity of protein alternative form:
- AGT (PMID 2053555)

Nicardipine results in decreased susceptibility to protein:
- OXT (PMID 2339153)

Interactions in context:
- Nicardipine promotes the reaction [GCG protein results in increased abundance of Cyclic AMP] (PMID 7505685)

Effects on cell and tissue processes:
- Nicardipine promotes the reaction [GCG protein results in increased gluconeogenesis], in Hepatocytes (PMID 1331589)
- Nicardipine promotes the reaction [GCG protein results in increased glycogen catabolic process], in Hepatocytes, Cells, Cultured (PMID 7505685)
- Nicardipine inhibits the reaction [AGT protein alternative form results in increased regulation of blood pressure], in Blood Vessels (PMID 2441155)
